MNXR114172: 5-(hydroxymethyl)furfural:oxygen oxidoreductase

Reaction: 5-hydroxymethylfurfural (MNXM10320) + 3 O2 (MNXM735438) + 2 H2O (WATER) = 2 H(+) (MNXM1) + 2,5-dicarboxyfuran (MNXM34581) + 3 H2O2 (MNXM732620)
Mass and charge balanced.
Compounds:
- 5-hydroxymethylfurfural (MNXM10320; chebi:412516), C6H6O3, charge 0, SMILES O=CC1=CC=C(CO)O1
- O2 (MNXM735438; chebi:15379), O2, charge 0, SMILES O=O
- H2O (WATER; mnx:WATER), H2O, charge 0, SMILES [H]O[H]
- H(+) (MNXM1; mnx:PROTON), H, charge 1, SMILES [H+]
- 2,5-dicarboxyfuran (MNXM34581; chebi:83389), C6H2O5, charge -2, SMILES O=C([O-])C1=CC=C(C(=O)[O-])O1
- H2O2 (MNXM732620; chebi:16240), H2O2, charge 0, SMILES [H]OO[H]
EC numbers: 1.1.3.47 (5-(hydroxymethyl)furfural oxidase)

The same reaction in each source database:
- KEGG R10858 (5-(hydroxymethyl)furfural:oxygen oxidoreductase): 5-Hydroxymethyl-2-furaldehyde + 3 Oxygen + 2 H2O <=> 2,5-Furandicarboxylate + 3 Hydrogen peroxide
- MetaCyc RXN-15851: 5-hydroxymethylfurfural + 3 dioxygen + 2 H2O => furan-2,5-dicarboxylate + 3 hydrogen peroxide + 2 H+
- Rhea 32683: 5-hydroxymethylfurfural + 3 O2 + 2 H2O = 2,5-dicarboxyfuran + 3 H2O2 + 2 H(+)
- ModelSEED rxn47004: 2 H2O + 3 O2 + HMF = 3 H2O2 + 2 H+ + 2,5-furan dicarboxylate
